Pathway figure: Insulin Analogs and Cancer: A Note of Caution.
Paper: Insulin Analogs and Cancer: A Note of Caution. Joseph A. M. J. L. Janssen, et al. Front Endocrinol (Lausanne). 2014;5:79. PMC4033362, F3
Text mining of the figure suggests these Homo sapiens genes: PIK3CD, PIK3CB, PIK3R3, SIRPA, PIK3CA, PIK3R6, SHC3, PIK3CG, PIK3R4, AKT3, IRS1, PIK3R5, SHC4, SHC2, PTPN11, IGF1, SHC1, AKT1, AKT2

Caption: The IGF-I receptor signaling pathways during normoglycemia: (A) stimulation of the IGF-I receptor leads to phosphorylation of insulin receptor substrate-1 (IRS-1) that couples IGF-I receptor stimulation to downstream activation of the PI-3-kinase (“metabolic”) signaling pathway. (B) IGF-I receptor signaling pathways during hyperglycemia: stimulation of the IGF-I receptor leads not phosphorylation of IRS-1. Instead of this, IGF-IR linked signaling occurs via its ability to phosphorylate SHPS-1, which results in assembly of a SHPS-1 signaling complex which leads to stimulation of both the PI-3 kinase (“metabolic”) signaling pathway and MAP kinase (“mitogenic”) signaling pathway [Figure modified from Clemmons et al. (); see also text].
